EC 3.5.1.B15: pyrazinamidase (BRENDA) (part 1 of 2)
Synonyms: ASAC_0847, BsPncA, More, nicotinamidase/pyrazinamidase, PH0999, PncA, PolyNic, pyrazinamidase, pyrazinamidase/nicotinamidase, PZAase, PZAse

Protein:
- Acinetobacter baumannii, Bacillus subtilis, Mycobacterium tuberculosis, Mycobacterium tuberculosis variant bovis [Fyfe 2009, Shang 2018, Ramirez-Busby 2015, Rueda 2018]
- mesophilic bacteria (MB) isolated from deep-sea hydrothermal vents sampled at various sites in Mid Atlantic Ridge; uncultured bacterium [Zapata-Perez 2016]
- pyrazinamide-resistant isolates from Iran; Mycobacterium tuberculosis [Doustdar 2015]
- A0A2Z5CVM9; Mycobacterium tuberculosis [Khan 2020a]
- A0A3E2MTZ2; Mycobacterium marinum [Prabhavadhni 2015]
- ASAC_0847 (D9Q1R5); Acidilobus saccharovorans [Stekhanova 2014]
- B0VA03 (gene pncA); Acinetobacter baumannii [Zhang 2012]
- MAB_1472c (B1MLY1) (i.e. Mycobacterium abscessus); Mycobacteroides abscessus, Mycobacteroides abscessus ATCC 19977, Mycobacteroides abscessus CIP 104536, Mycobacteroides abscessus DSM 44196, Mycobacteroides abscessus JCM 13569, Mycobacteroides abscessus NCTC 13031, Mycobacteroides abscessus TMC 1543 [Prabhavadhni 2015]
- PH0999 (O58727); Pyrococcus horikoshii, Pyrococcus horikoshii OT-3 [Du 2001]
- pncA (I6XD65); Mycobacterium tuberculosis, Mycobacterium tuberculosis ATCC 25618, Mycobacterium tuberculosis H37Rv [Vats 2015, Rasool 2019, Pazhang 2018, Khajehzadeh 2016, Rueda 2018, Esmaeeli 2018, Khan 2019, Junaid 2019, Aono 2018, Khadem-Maaref 2017, Rasool 2018]
- pncA (I6XD65) (cf. EC 3.5.1.19); Mycobacterium tuberculosis, Mycobacterium tuberculosis H37Rv [Junaid 2020, Pitaloka 2024, Khan 2020b]
- pncA (I6XD65) (gene pncA); Mycobacterium tuberculosis, Mycobacterium tuberculosis H37Rv [Rueda 2014]
- pncA (O07691); Mycobacterium kansasii [Prabhavadhni 2015]
- pncA (P94914); Mycobacterium avium [Prabhavadhni 2015]
- pncA (Q9ZF59); Mycolicibacterium smegmatis [Prabhavadhni 2015]
- U5TP36; Mycobacterium tuberculosis variant bovis [Prabhavadhni 2015]

Natural substrates and products:
- nicotinamide + H2O -> nicotinate + NH3; Acinetobacter baumannii, Mycobacterium tuberculosis, Mycobacterium tuberculosis H37Rv [Zhang 2012, Rueda 2014]
- pyrazinamide + H2O -> pyrazinoic acid + NH3; Acinetobacter baumannii, Mycobacterium tuberculosis, Mycobacterium tuberculosis H37Rv, Bacillus subtilis, Mycobacterium tuberculosis ATCC 25618, Mycobacterium tuberculosis variant bovis [Zhang 2012, Rueda 2014, Shang 2018, Ramirez-Busby 2015, Vats 2015, Rasool 2019, Pazhang 2018, Khajehzadeh 2016, Rueda 2018, Khan 2020a, Esmaeeli 2018, Khan 2019, Junaid 2019, Aono 2018, Khadem-Maaref 2017, Rasool 2018, Doustdar 2015]
- pyrazinamide + H2O -> pyrazinoic acid + NH3 (a nicotinamide prodrug. In Mycobacterium tuberculosis the enzyme converts the nicotinamide analogue prodrug pyrazinamide into the bacteriostatic pyrazinoic acid; product: a bacteriostatic drug); Acinetobacter baumannii [Fyfe 2009]
- pyrazinamide + H2O <=> pyrazinoic acid + NH3; uncultured bacterium [Zapata-Perez 2016]

Substrates and products:
- colorimetric assay using ferrous ammonium sulfate 20% and glycine-HCl; Mycobacterium tuberculosis, Mycobacterium tuberculosis variant bovis, Mycobacterium tuberculosis H37Rv, Mycobacterium tuberculosis ATCC 25618 [Rueda 2018]
- docking study of PZA in the binding pocket of PZase; Mycobacterium tuberculosis, Mycobacterium tuberculosis H37Rv, Mycobacterium tuberculosis ATCC 25618 [Rasool 2018]
- nicotinamide + H2O -> nicotinate + NH3 (binding structure involving residues A155, C159, and Ile154, and unbinding mechanism, modeling, overview); Acinetobacter baumannii [Zhang 2012]
- pyrazinamide + H2O -> pyrazinoic acid + NH3; Pyrococcus horikoshii, Pyrococcus horikoshii OT-3 [Du 2001]
- pyrazinamide + H2O -> pyrazinoic acid + NH3 (enzyme protein ligand interaction, docking study using the wild-type PncA protein structure (PDB ID 3PL1), overview); Mycobacterium tuberculosis, Mycobacterium tuberculosis H37Rv, Mycobacterium tuberculosis ATCC 25618 [Vats 2015]
- pyrazinamide + H2O -> pyrazinoic acid + NH3 (the enzyme also catalyzes the hydrolysis of nicotinamide); Acidilobus saccharovorans, Acidilobus saccharovorans DSM 16705 [Stekhanova 2014]

Metals and ions:
- Asp49, His51, His57, and His71 are the metal ion binding residues; Mycobacterium tuberculosis [Rasool 2018]
- Mn2+, Co2+, Sr2+, Ba2+, Fe3+, Mg2+, and Ca2+ cannot significantly change the activity and stability of PZase; Mycobacterium tuberculosis [Esmaeeli 2018]
- PZase is a metalloenzyme, metal binding structure, overview. The metal coordination site of the enzyme is able to coordinate various divalent metal cofactors. Effects of metal-ion replacement on pyrazinamidase activity, quantum mechanics calculations and simulations, metal-ligand (residue) binding energy and atomic partial charges in the presence of various ions, overview. Co2+, Mn2+, and Zn2+ are able to reactivate metal-depleted PZase, while Cu2+, Fe2+, and Mg2+ cannot restore activity. The coordination of Ni2+, Co2+, or Fe2+ to PZase facilitates the deprotonation of coordinated water molecules to generate a nucleophile that catalyzes the enzymatic reaction; Mycobacterium tuberculosis [Khadem-Maaref 2017]
- PncA is a divalent cation-dependent enzyme; Acinetobacter baumannii [Fyfe 2009]
- the substitution of iron with cobalt enhances the enzymatic activity of both wild-type and mutant PZase while zinc, magnesium and copper reduce it. Upon substitution of iron with zinc, magnesium and copper, PZase cannot function properly. Molecular level DFT based quantum mechanics computational analysis of mutant-metal substituted PZase complexes based on crystal structure PDB ID 3PL1, enzyme-metal binding analysis, overview; Mycobacterium tuberculosis [Rasool 2019]
- Co2+ (activates); Mycobacterium tuberculosis [Rasool 2019]
- Co2+ (activates, and reactivates the metal-depleted PZase, and facilitates the deprotonation of coordinates water molecules to generate a nucleophile that catalyzes the enzymatic reaction); Mycobacterium tuberculosis [Khadem-Maaref 2017]
- Fe2+; Mycobacterium tuberculosis [Pitaloka 2024]
- Fe2+ (activates); Acinetobacter baumannii [Fyfe 2009]
- Fe2+ (activates, cannot reactivate the metal-depleted PZase, but facilitates the deprotonation of coordinated water molecules to generate a nucleophile that catalyzes the enzymatic reaction); Mycobacterium tuberculosis [Khadem-Maaref 2017]
- Fe2+ (enzyme bound); Mycobacterium tuberculosis [Rasool 2019]
- Fe2+ (iron shows weak binding with the metal coordination site of the mutant proteins due to alteration in electron transfer mechanism); Mycobacterium tuberculosis [Rasool 2018]
- Fe2+ (required, enzyme-bound); Mycobacterium tuberculosis [Rueda 2018]
- Fe2+ (required, enzyme-bound, the metal binding site contains iron (Fe2+ ion) in coordination with one aspartate (Asp49) and three histidines residues (His51, His57, and His71)); Mycobacterium tuberculosis [Khan 2019]
- Fe2+ (required, enzyme-bound. Mutations N11K and P69T cause destabilization of the Fe2+ binding site, structure overview); Mycobacterium tuberculosis [Junaid 2019]
- Fe2+ (residues D49, H51, H57, H71 comprise a metal coordinating site coordinating an Fe2+ or Zn2+ cation); Mycobacterium tuberculosis [Esmaeeli 2018]
- Fe2+ (the enzyme contains Fe2+ in the active site); Acidilobus saccharovorans [Stekhanova 2014]
- Fe2+ (the enzyme contains a Fe2+ ion surrounded by one aspartate and three histidines in the substrate binding cavity along with three water molecules); Mycobacterium tuberculosis [Vats 2015]
- Fe2+ (the iron binding site residues are Asp49, His51, His57, and His71); Mycobacterium tuberculosis [Doustdar 2015]
- Mn2+ (activates); Acinetobacter baumannii [Fyfe 2009]
- Mn2+ (activates, and reactivates the metal-depleted PZase); Mycobacterium tuberculosis [Khadem-Maaref 2017]
- Ni2+ (activates, and facilitates the deprotonation of coordinates water molecules to generate a nucleophile that catalyzes the enzymatic reaction); Mycobacterium tuberculosis [Khadem-Maaref 2017]
- Zn2+ (Zn2+ increases the kcat of the enzyme by about 19-fold. fold. Other divalent ions, including Mg2+, Mn2+, Ca2+, and Cd2+, do not increase the activity. A metal ion-binding site is revealed in the active site and confirmed by crystal structure of the enzyme in complex with Zn2+); Pyrococcus horikoshii [Du 2001]
- Zn2+ (activates, and reactivates the metal-depleted PZase); Mycobacterium tuberculosis [Khadem-Maaref 2017]
- Zn2+ (activates, best cation, the active site Cys159 is located at the N-terminus of a6 at one side of the active site with the Zn2+ ion positioned on the other side. The metal ion is bound tightly in the AbPncA active site); Acinetobacter baumannii [Fyfe 2009]
- Zn2+ (residues D49, H51, H57, H71 comprise a metal coordinating site coordinating an Fe2+ or Zn2+ cation); Mycobacterium tuberculosis [Esmaeeli 2018]

Activators (+):
- glycerol (increases the enzyme activity up to 130% at 37°C, gives rise to an increase in the content of alpha-helix and beta-sheets elements. More stability of PZase in glycerol solution correlates with its amphiphilic orientation, which decreases the unfavorable interactions of hydrophobic regions.); Mycobacterium tuberculosis [Khajehzadeh 2016]
- sorbitol (increases the enzyme activity up to 110% at 37°C, gives rise to an increase in the content of alpha-helix and beta-sheets elements); Mycobacterium tuberculosis [Khajehzadeh 2016]

Inhibitors (-):
- 5-bromo-nicotinaldehyde; uncultured bacterium [Zapata-Perez 2016]
- Cu2+; Mycobacterium tuberculosis [Rasool 2019]
- Mg2+; Mycobacterium tuberculosis [Rasool 2019]
- nicotinaldehyde; uncultured bacterium [Zapata-Perez 2016]
- Zn2+; Acidilobus saccharovorans, Mycobacterium tuberculosis [Stekhanova 2014, Rasool 2019]

Ki:
- 0.000015 mM for nicotinaldehyde (pH 7.3, 37°C); uncultured bacterium [Zapata-Perez 2016]
- 0.00007 mM for 5-bromo-nicotinaldehyde (pH 7.3, 37°C); uncultured bacterium [Zapata-Perez 2016]

KM:
- 0.41 mM for Pyrazinamide (pH 7.5, 60°C); Acidilobus saccharovorans [Stekhanova 2014]
- 0.431 mM for Pyrazinamide (pH 6.5, 37°C, recombinant His-tagged mutant L151S); Mycobacterium tuberculosis [Doustdar 2015]
- 0.46 mM for Pyrazinamide (pH 6.5, 37°C, recombinant His-tagged mutant A143T); Mycobacterium tuberculosis [Doustdar 2015]
- 0.68 mM for Pyrazinamide (pH 6.5, 37°C, recombinant His-tagged mutant A143T/T168A/E173K); Mycobacterium tuberculosis [Doustdar 2015]
- 0.79 mM for Pyrazinamide (pH 6.5, 37°C, recombinant His-tagged wild-type enzyme); Mycobacterium tuberculosis [Doustdar 2015]

kcat:
- 0.725 s-1 for Pyrazinamide (pH 6.5, 37°C, recombinant His-tagged mutant L151S); Mycobacterium tuberculosis [Doustdar 2015]
- 1.08 s-1 for Pyrazinamide (pH 6.5, 37°C, recombinant His-tagged mutant A143T); Mycobacterium tuberculosis [Doustdar 2015]
- 1.67 s-1 for Pyrazinamide (pH 6.5, 37°C, recombinant His-tagged mutant A143T/T168A/E173K); Mycobacterium tuberculosis [Doustdar 2015]
- 135.7 s-1 for Pyrazinamide (pH 7.5, 60°C); Acidilobus saccharovorans [Stekhanova 2014]
- 2 s-1 for Pyrazinamide (pH 6.5, 37°C, recombinant His-tagged wild-type enzyme); Mycobacterium tuberculosis [Doustdar 2015]

kcat/KM:
- 1.68 mM-1 s-1 for Pyrazinamide (pH 6.5, 37°C, recombinant His-tagged mutant L151S); Mycobacterium tuberculosis [Doustdar 2015]
- 2.35 mM-1 s-1 for Pyrazinamide (pH 6.5, 37°C, recombinant His-tagged mutant A143T); Mycobacterium tuberculosis [Doustdar 2015]
- 2.46 mM-1 s-1 for Pyrazinamide (pH 6.5, 37°C, recombinant His-tagged mutant A143T/T168A/E173K); Mycobacterium tuberculosis [Doustdar 2015]
- 2.53 mM-1 s-1 for Pyrazinamide (pH 6.5, 37°C, recombinant His-tagged wild-type enzyme); Mycobacterium tuberculosis [Doustdar 2015]
- 331 mM-1 s-1 for Pyrazinamide (pH 7.5, 60°C); Acidilobus saccharovorans [Stekhanova 2014]

Specific activity:
- 17.3 µmol/min/mg (22°C, pH 6.5, without Zn2+); Pyrococcus horikoshii [Du 2001]
- 333 µmol/min/mg (22°C, pH 6.5, in the presence of 2 mM Zn2+); Pyrococcus horikoshii [Du 2001]
- 357 µmol/min/mg (60°C, pH 6.5, without Zn2+); Pyrococcus horikoshii [Du 2001]

Function:
- catalytic Cys138; Mycobacterium tuberculosis [Rueda 2018]
- combined whole-cell high-throughput functional screening for identification of nicotinamidases/pyrazinamidases in metagenomic/polygenomic libraries, screening of mesophilic marine bacteria (MB) polygenomic library. Development of two whole-cell methods using the chemical property of one of the products formed in the enzymatic reaction (pyrazinoic or NA) to form colored complexes with stable iron salts, such as ammonium ferrous sulfate or sodium nitroprusside (SNP), optimization of the assay. A fosmid polygenomic expression library obtained from deep-sea mesophilic bacteria is screened, discovering several positive clones with the ammonium ferrous sulfate method. Quantitative rescreening with the SNP method allowing the finding of the first nicotinamidase with balanced catalytic efficiency toward nicotinamidase activity (EC 3.5.1.19) and pyrazinamide (pyrazinamidase activity); uncultured bacterium [Zapata-Perez 2016]
- computational insights into pH-dependence of structure and dynamics of pyrazinamidase, comparison of wild-type and mutant enzymes, molecular dynamics simulations using the wild-type structure, PDB ID 3PL1, detailed overview. The 51-71 flap region exhibits a drastic displacement leading to enlargement of binding cavity, especially at the lower pH. Residues D8, K96, and C138 comprise an active site; Mycobacterium tuberculosis [Esmaeeli 2018]
- development and validation of a simplified pyrazinamidase test by modifying Wayne's pyrazinamidase test for pyrazinamide drug susceptibility in Mycobacterium tuberculosis using a total of 120 complex strains/isolates, including 118 clinical isolates, and also Myycobacetrium bovis strain BCG (Tokyo substrain) and strain H37Rv, overview; Mycobacterium tuberculosis [Aono 2018]
- protein conformational changes after ligand dissociation, molecular dynamics simulation methods are performed to investigate the unbinding process of nicotinamide using the enzyme's crystal structure. PDB ID 2WT9; Acinetobacter baumannii [Zhang 2012]
- residues Asp8, Lys96, and Cys138 form the catalytic triad. Receptor and ligand docking, molecular dynamics simulations, overview; Mycobacterium tuberculosis [Khan 2019]
- stability and structure of recombinant pyrazinamidase (PZase) from Mycobacterium tuberculosis are analyzed in the presence of stabilizing osmolytes sorbitol, sucrose and glycerol, and alcohols methanol, ethanol, isopropanol and n-propanol, overview; Mycobacterium tuberculosis [Pazhang 2018]
- structural and quantum mechanical computations to elucidate the altered binding mechanism of metal and drug with Mycobacterium tuberculosis pyrazinamidase due to mutagenicity. Residues Asp8, Lys96, and Cys138 play a pivotal role in catalysis; Mycobacterium tuberculosis [Rasool 2018]
- structural modeling of the enzyme homodimer, docking study and molecular dynamics simulations, overview; Mycobacterium tuberculosis [Rueda 2014]
- structure analysis by molecular dynamics (MD) simulations, and spectroscopic methods, such as fluorescence spectroscopy and circular dichroism (CD); Mycobacterium tuberculosis [Khajehzadeh 2016]
- the active site residues are Asp8, Lys96, and Cys138, structure-function relationship and catalytic mechanism, overview. Homology structure modeling of wild-type and mutant enzymes, molecular substrate docking and molecular dynamics simulations, overview; Mycobacterium tuberculosis [Doustdar 2015]
- the coordination of metal cofactors Ni2+, Co2+, or Fe2+ to PZase facilitates the deprotonation of coordinates water molecules to generate a nucleophile that catalyzes the enzymatic reaction; Mycobacterium tuberculosis [Khadem-Maaref 2017]
- the most important catalytically important binding residues are Asp 8, Phe13, IIe133, Ala134 and Cys138 of native and mutant structures, substrate binding cavity structure analysis, and protein-ligand interaction analysis and hydrophobic interaction patterns, docking and molecular dynamics simulations of the docked complexes, overview; Mycobacterium tuberculosis [Vats 2015]
- the substrate binding site involves residues D8, F13, D49, K96, I133, A135, H137, and C138, binding sites architectures and GATE analysis, molecular dynamics simulations, overview; Mycobacterium tuberculosis variant bovis, Mycobacterium kansasii, Mycobacterium avium, Mycolicibacterium smegmatis, Mycobacteroides abscessus, Mycobacterium marinum [Prabhavadhni 2015]
- wild-type and mutant PZase structures in apo and complex with pyrazinamide (PZA) are subjected to structure analysis by molecular dynamics simulations; Mycobacterium tuberculosis [Khan 2020a]
- evolution (the nicotinamidase/pyrazinamidase PncA is a member of a large family of hydrolase enzymes that catalyze the deamination of nicotinamide to nicotinic acid); Bacillus subtilis [Shang 2018]
- malfunction (Mycobacterium abscessus is resistant to pyrazinamide due to the random mutations in the primary sequences of the pyrazinamidase. In silico structural characterizations of pyrazinamidase variants from various species of Mycobacterium); Mycobacteroides abscessus [Prabhavadhni 2015]
- malfunction (Mycobacterium avium is resistant to pyrazinamide due to the random mutations in the primary sequences of the pyrazinamidase. In silico structural characterizations of pyrazinamidase variants from various species of Mycobacterium); Mycobacterium avium [Prabhavadhni 2015]
- malfunction (Mycobacterium bovis is resistant to pyrazinamide due to the random mutations in the primary sequences of the pyrazinamidase. In silico structural characterizations of pyrazinamidase variants from various species of Mycobacterium); Mycobacterium tuberculosis variant bovis [Prabhavadhni 2015]
- malfunction (Mycobacterium kansasii is resistant to pyrazinamide due to the random mutations in the primary sequences of the pyrazinamidase. In silico structural characterizations of pyrazinamidase variants from various species of Mycobacterium); Mycobacterium kansasii [Prabhavadhni 2015]
- malfunction (Mycobacterium marinum is resistant to pyrazinamide due to the random mutations in the primary sequences of the pyrazinamidase. In silico structural characterizations of pyrazinamidase variants from various species of Mycobacterium); Mycobacterium marinum [Prabhavadhni 2015]
- malfunction (Mycobacterium smegmatis is resistant to pyrazinamide due to the random mutations in the primary sequences of the pyrazinamidase. In silico structural characterizations of pyrazinamidase variants from various species of Mycobacterium); Mycolicibacterium smegmatis [Prabhavadhni 2015]
- malfunction (a nonfunctional PZase in resistant strains allows the mycobacterium to survive in the presence of pyrazinamide. Alternative or complementary mechanism of resistance may exist); Mycobacterium tuberculosis [Ramirez-Busby 2015]
- malfunction (analysis of mutations in pyrazinamidase and effects of the mutations at the metal coordination site and conformational changes in PZase binding cavity on the enzyme activity, quantum mechanical calculations, overview. Iron shows weak binding with the metal coordination site of the mutant proteins due to alteration in electron transfer mechanism. The binding cavity of the mutant PZase has undergone major conformational changes as the volume of pocket increased due to bulky R-chains of mutated amino acids. These conformational changes lead to weak binding of the drug at binding cavity of PZase and reduce the drug activation mechanism leading to increased drug resistance in the bacterial strains. The template structure used is the tertiary structure of pyrazinamidase from Mycobacterium tuberculosis, PDB ID 3PL1); Mycobacterium tuberculosis [Rasool 2018]
- malfunction (cumulative effect of mutations and iron substitution); Mycobacterium tuberculosis [Rasool 2019]
- malfunction (estimation of pyrazinamidase activity using a cell-free in vitro synthesis of pncA and its association with pyrazinamide susceptibility in Mycobacterium tuberculosis, mutant phenotypes, overview); Mycobacterium tuberculosis [Rueda 2018]
- malfunction (identification and multiple analyses to unveil different mechanisms of resistance of PZase mutants L19R, R140H, and E144K, overview. The native PZase protein docking score is the maximum, showing strong binding affinity in comparison with mutants. Molecular dynamics simulations explore the effect of the variants on the biological function of PZase. Hydrogen bonding, metal ion Fe2+ deviation, and fluctuation also seem to be affected because of the mutations L19R, R140H, and E144K. The mutant variants play a significant role in PZA resistance, altering the overall activity of native PZase, including metal ion Fe2+ displacement and free energy); Mycobacterium tuberculosis [Khan 2019]
- malfunction (mechanisms of the pyrazinamide (PZA) resistance of three pyrazinamidase mutants N11K, P69T, and D126N. In general, pyrazinoic acid (PZA) resistance is caused by three genes pncA, rpsA, and panD. Among them, the pncA gene contributes 72-99% to the resistance. The binding pocket analysis shows that mutations N11K and P69T decrease the volume of the active site and hinder the correct orientation of PZA drug in the active site. Moreover, the Patchdock score is low as compared to wild-type showing the disturbance of shape complementarity between enzyme PZase and PZA drug. These mutations N11K, P69T, and D126N disturb the position of the Fe2+ ion. Among the mutations, D126N allosterically disturbs the position of the Fe2+ ion. The mutations decrease the binding affinity toward the PZA drug); Mycobacterium tuberculosis [Junaid 2019]
- malfunction (pyrazinamide (PZA)-resistance in Mycobacterium tuberculosis strains is caused by point mutations in the PZase enzyme which is the activator of the prodrug pyrazinoic acid (PZA)); Mycobacterium tuberculosis [Khajehzadeh 2016]
- malfunction (the major cause of PZA-resistance is associated with mutations in the pncA gene. Several novel mutations including V131F, Q141P, R154T, A170P, and V180F in the pncA gene of PZA-resistant isolates are detectetd during PZA drug susceptibility testing followed by pncA gene sequencing. Molecular mechanism of PZA-resistance, molecular dynamics); Mycobacterium tuberculosis [Khan 2020a]
- malfunction (the residues of flap region of enzyme mutant K96R acquire more flexibility in mutant form of protein and thus move away from the active site. This leads to weak binding of the drug to the target residues which might interfere with the activation of the drug to functional form thereby giving rise to drug resistant bacterial strains); Mycobacterium tuberculosis [Vats 2015]
- metabolism (in Mycobacterium tuberculosis the enzyme converts the nicotinamide analogue prodrug pyrazinamide into the bacteriostatic pyrazinoic acid); Acinetobacter baumannii [Fyfe 2009]
- metabolism (pyrazinamide (PZA), a derivative of nicotinamide is one of the most imperative first-line drug treatments against tuberculosis. PZA is significantly used in MDR tuberculosis in combination with isoniazid, rifampicin and ethambutol in regimens. The most potent action of the drug is against the semi-dormant bacilli in an acidic environment, which cannot be treated with most other drugs and thus helps in shortening the chemotherapy period); Mycobacterium tuberculosis [Vats 2015]
- physiological function (nicotinamidase/pyrazinamidase PncA catalyzes the deamination of nicotinamide to nicotinic acid (EC 3.5.1.19). PncA also functions as a pyrazinamidase in a wide variety of eubacteria and is an essential coenzyme in many cellular redox reactions in living systems); Bacillus subtilis [Shang 2018]
- physiological function (pyrazinamidase (PZase) is involved in degradation of pyrazinamide to ammonia and pyrazinoic acid); Mycobacterium tuberculosis [Khajehzadeh 2016]
- physiological function (pyrazinamidase (PZase), a metalloenzyme, is responsible for acidic modification of pyrazinamide (PZA), a drug used in tuberculosis treatment); Mycobacterium tuberculosis [Khadem-Maaref 2017]
- physiological function (pyrazinamidase, activator for pyrazinamide, leads to resistance against the drug pyrazinamide due to mutagenicity across the world); Mycobacterium tuberculosis [Rasool 2018]
- physiological function (pyrazinamide (PZA) is a prodrug that is converted to pyrazinoic acid (PoA, active form) by the pyrazinamidase (PZase) of Mycobacterium tuberculosis); Mycobacterium tuberculosis [Aono 2018]
- physiological function (pyrazinamide (PZA) is an important component of first-line anti-tuberculosis (anti-TB) drugs. The anti-TB agent is activated into an active form, pyrazinoic acid, by Mycobacterium tuberculosis (MTB) pncA gene encoding pyrazinamidase (PZase)); Mycobacterium tuberculosis [Khan 2020a]
- physiological function (pyrazinamide (PZA) is an important component of first-line antituberculosis drugs activated by Mycobacterium tuberculosis pyrazinamidase (PZase) into its active form pyrazinoic acid (PZA)); Mycobacterium tuberculosis [Khan 2019]
- physiological function (role of flap region present in PncA protein in development of resistance to the drug, molecular dynamics simulations); Mycobacterium tuberculosis [Vats 2015]
- physiological function (the mycobacterial enzyme pyrazinamidase (PZase), is the target of pyrazinamide (PZA), one of the first-line medications for treatment of tuberculosis. PZA is a prodrug catalyzed to its active form pyrazinoic acid (POA) by enzyme PZase. POA is pumped out of the cell slowly and converts to its conjugate acid form to easily diffuse inwards and accumulates); Mycobacterium tuberculosis [Esmaeeli 2018]
- physiological function (the reaction product pyrazinoic acid inhibits Mycobacterium tuberculosis type I fatty acid synthase, represses mycolic acid biosynthesis, and appears to affect membrane energetics and acidification of the cytoplasm); Acinetobacter baumannii [Fyfe 2009]

References:
[Fyfe 2009] Fyfe, P.; Rao, V.; Zemla, A.; Cameron, S.; Hunter, W. Specificity and mechanism of Acinetobacter baumanii nicotinamidase: Implications for activation of the front-line tuberculosis drug pyrazinamide (2009), Angew. Chem. Int. Ed. Engl., 48, 9176-9179.
[Stekhanova 2014] Stekhanova, T.N.; Bezsudnova, E.Y.; Mardanov, A.V.; Osipov, E.M.; Ravin, N.V.; Skryabin, K.G.; Popov, V.O. Nicotinamidase from the thermophilic archaeon Acidilobus saccharovorans: structural and functional characteristics (2014), Biochemistry, 79, 54-61.
[Zhang 2012] Zhang, J.L.; Zheng, Q.C.; Li, Z.Q.; Zhang, H.X. Molecular dynamics simulations suggest ligands binding to nicotinamidase/pyrazinamidase (2012), PLoS ONE, 7, e39546.
[Rueda 2014] Rueda, D.; Sheen, P.; Gilman, R.H.; Bueno, C.; Santos, M.; Pando-Robles, V.; Batista, C.V.; Zimic, M. Nicotinamidase/pyrazinamidase of Mycobacterium tuberculosis forms homo-dimers stabilized by disulfide bonds (2014), Tuberculosis, 94, 644-648.
[Du 2001] Du, X.; Wang, W.; Kim, R.; Yakota, H.; Nguyen, H.; Kim, S.H. Crystal structure and mechanism of catalysis of a pyrazinamidase from Pyrococcus horikoshii (2001), Biochemistry, 40, 14166-14172 .
[Shang 2018] Shang, F.; Chen, J.; Wang, L.; Jin, L.; Zou, L.; Bu, T.; Dong, Y.; Ha, N.C.; Nam, K.H.; Quan, C.; Xu, Y. Crystal structure of the nicotinamidase/pyrazinamidase PncA from Bacillus subtilis (2018), Biochem. Biophys. Res. Commun., 503, 2906-2911 .
[Zapata-Perez 2016] Zapata-Perez, R.; Garcia-Saura, A.G.; Jebbar, M.; Golyshin, P.N.; Sanchez-Ferrer, A. Combined whole-cell high-throughput functional screening for identification of new nicotinamidases/pyrazinamidases in metagenomic/polygenomic libraries (2016), Front. Microbiol., 7, 1915 .
[Ramirez-Busby 2015] Ramirez-Busby, S.M.; Valafar, F. Systematic review of mutations in pyrazinamidase associated with pyrazinamide resistance in Mycobacterium tuberculosis clinical isolates (2015), Antimicrob. Agents Chemother., 59, 5267-5277 .
[Vats 2015] Vats, C.; Dhanjal, J.; Goyal, S.; Gupta, A.; Bharadvaja, N.; Grover, A. Mechanistic analysis elucidating the relationship between Lys96 mutation in Mycobacterium tuberculosis pyrazinamidase enzyme and pyrazinamide susceptibility (2015), BMC Genomics, 16(Suppl 2), S14 .
[Rasool 2019] Rasool, N.; Husssain, W.; Khan, Y.D. Revelation of enzyme activity of mutant pyrazinamidases from Mycobacterium tuberculosis upon binding with various metals using quantum mechanical approach (2019), Comput. Biol. Chem., 83, 107108 .
[Pazhang 2018] Pazhang, M.; Mardi, N.; Mehrnejad, F.; Chaparzadeh, N. The combinatorial effects of osmolytes and alcohols on the stability of pyrazinamidase methanol affects the enzyme stability through hydrophobic interactions and hydrogen bonds (2018), Int. J. Biol. Macromol., 108, 1339-1347 .
[Khajehzadeh 2016] Khajehzadeh, M.; Mehrnejad, F.; Pazhang, M.; Doustdar, F. Effects of sorbitol and glycerol on the structure, dynamics, and stability of Mycobacterium tuberculosis pyrazinamidase (2016), Int. J. Mycobacteriol., 5 Suppl 1, S138-S139 .
[Rueda 2018] Rueda, D.; Bernard, C.; Gandy, L.; Capton, E.; Boudjelloul, R.; Brossier, F.; Veziris, N.; Zimic, M.; Sougakoff, W. Estimation of pyrazinamidase activity using a cell-free in vitro synthesis of pnca and its association with pyrazinamide susceptibility in Mycobacterium tuberculosis (2018), Int. J. Mycobacteriol., 7, 16-25 .
[Khan 2020a] Khan, M.T.; Malik, S.I. Structural dynamics behind variants in pyrazinamidase and pyrazinamide resistance (2020), J. Biomol. Struct. Dyn., 38, 3003-3017.
[Esmaeeli 2018] Esmaeeli, R.; Mehrnejad, F.; Mir-Derikvand, M.; Gopalpoor, N. Computational insights into pH-dependence of structure and dynamics of pyrazinamidase A comparison of wild type and mutants (2018), J. Cell. Biochem., 120, 2502-2514 .
[Khan 2019] Khan, M.; Junaid, M.; Mao, X.; Wang, Y.; Hussain, A.; Malik, S.; Wei, D. Pyrazinamide resistance and mutations L19R, R140H, and E144K in pyrazinamidase of Mycobacterium tuberculosis (2019), J. Cell. Biochem., 120, 7154-7166 .
[Junaid 2019] Junaid, M.; Khan, M.T.; Malik, S.I.; Wei, D.Q. Insights into the mechanisms of the pyrazinamide resistance of three pyrazinamidase mutants N11K, P69T, and D126N (2019), J. Chem. Inf. Model., 59, 498-508 .
[Aono 2018] Aono, A.; Chikamatsu, K.; Yamada, H.; Igarashi, Y.; Murase, Y.; Takaki, A.; Mitarai, S. A simplified pyrazinamidase test for pyrazinamide drug susceptibility in Mycobacterium tuberculosis (2018), J. Microbiol. Methods, 154, 52-54 .
[Khadem-Maaref 2017] Khadem-Maaref, M.; Mehrnejad, F.; Phirouznia, A. Effects of metal-ion replacement on pyrazinamidase activity a quantum mechanical study (2017), J. Mol. Graph. Model., 73, 24-29 .
[Rasool 2018] Rasool, N.; Iftikhar, S.; Amir, A.; Hussain, W. Structural and quantum mechanical computations to elucidate the altered binding mechanism of metal and drug with pyrazinamidase from Mycobacterium tuberculosis due to mutagenicity (2018), J. Mol. Graph. Model., 80, 126-131 .
[Prabhavadhni 2015] Prabhavadhni, A.; Gorai, B.; Visalakshi, P.; Sivaraman, T. In silico structural characterizations of pyrazinamidase variants from various species of Mycobacterium (2015), J. Pharm. Sci. Res., 7, 416-419 .
[Doustdar 2015] Doustdar, F.; Pazhang, M.; Mehrnejad, F.; Safarzadeh, M.; Rabiei, D.; Chaparzadeh, N.; Falahati, H.; Mir-Derikvand, M. Biochemical characterization and computational identification of Mycobacterium tuberculosis pyrazinamidase in some pyrazinamide-resistant isolates of Iran (2015), Protein J., 34, 181-192 .
[Junaid 2020] Junaid, M.; Li, C.-D.; Li, J.; Khan, A.; Shujait Ali, S.; Jamal, S.B.; Saud, S.; Ali, A.; Wei, D. Structural insights of catalytic mechanism in mutant pyrazinamidase of Mycobacterium tuberculosis (2020), J. Biomol. Struct. Dyn., 39, 3172-3185.
[Pitaloka 2024] Pitaloka, D.A.E.; Arfan, A.; Ramadhan, D.S.F.; Chaidir, L. Insights from the molecular mechanism of pyrazinamide to mutated pyrazinamidase linked to the pncA gene in clinical isolates of Mycobacterium tuberculosis (2024), J. Biomol. Struct. Dyn., 42, 759-765.
[Khan 2020b] Khan, M.T.; Chinnasamy, S.; Cui, Z.; Irfan, M.; Wei, D.Q. Mechanistic analysis of A46V, H57Y, and D129N in pyrazinamidase associated with pyrazinamide resistance (2020), Saudi J. Biol. Sci., 27, 3150-3156.